One subsystem of Scott2024 - Genome-scale metabolic model of Clostridium luticellarii (BioModels MODEL2411260001), a genome-scale metabolic model of Clostridium luticellarii: 8 reactions and 9 genes.
The model assigns no subsystems; reactions are grouped by the KEGG pathway of their KEGG reaction, so a group may be only a fragment of its pathway.

1. Gluconokinase, EC 2.7.1.12
   ATP + D-Gluconate → 6-Phospho-D-gluconate + ADP + H+  (cytosol)
   Genes: CLJU_RS05695

2. Phosphogluconate dehydrogenase, EC 1.1.1.44, 1.1.1.351
   6-Phospho-D-gluconate + NADP+ → CO2 + NADPH + D-Ribulose 5-phosphate  (cytosol)
   Genes: CLJU_RS05685

3. Ribulose 5-phosphate 3-epimerase, EC 5.1.3.1
   D-Ribulose 5-phosphate ⇌ D-Xylulose 5-phosphate  (cytosol)
   Genes: CLJU_RS06205

4. Transketolase, EC 2.2.1.1
   D-Erythrose 4-phosphate + D-Xylulose 5-phosphate ⇌ D-Fructose 6-phosphate + Glyceraldehyde 3-phosphate  (cytosol)
   Genes: CLJU_RS01495 and CLJU_RS01500

5. Transaldolase, EC 2.2.1.2
   Glyceraldehyde 3-phosphate + Sedoheptulose 7-phosphate ⇌ D-Erythrose 4-phosphate + D-Fructose 6-phosphate  (cytosol)
   Genes: CLJU_RS19520

6. Phosphopentomutase 2 (deoxyribose), EC 5.4.2.7
   2-Deoxy-D-ribose 1-phosphate ⇌ 2-Deoxy-D-ribose 5-phosphate  (cytosol)
   Genes: CLJU_RS08920

7. Deoxyribose-phosphate aldolase, EC 4.1.2.4
   2-Deoxy-D-ribose 5-phosphate → Acetaldehyde + Glyceraldehyde 3-phosphate  (cytosol)
   Genes: CLJU_RS08910

8. 2-dehydro-3-deoxy-phosphogluconate aldolase, EC 4.1.2.14, 4.1.2.55
   2-Dehydro-3-deoxy-D-gluconate 6-phosphate → Glyceraldehyde 3-phosphate + Pyruvate  (cytosol)
   Genes: CLJU_RS05705

Subsystem: Pentose phosphate pathway